stearate biosynthesis II (bacteria and plants)

Source: MetaCyc pathway diagram

Identifier: PWY-5989

Processes:
1. H+ + a palmitoyl-[acp] + malonyl-CoA => coenzyme A + a 3-oxooctadecanoyl-[acp] + CO2
   catalysed by: Fas; 3-ketoacyl-[acp] synthase 2, chloroplastic
2. a 3-oxooctadecanoyl-[acp] + H+ + NADPH => a (3R)-3-hydroxyoctadecanoyl-[acp] + NADP+
   catalysed by: Fas; 3-oxoacyl-[acyl-carrier-protein] reductase, chloroplastic
3. a (3R)-3-hydroxyoctadecanoyl-[acp] => a (2E)-octadec-2-enoyl-[acp] + H2O
   catalysed by: fatty acid synthase, β subunit; Fas
4. H+ + NADH + a (2E)-octadec-2-enoyl-[acp] => a stearoyl-[acp] + NAD+
   catalysed by: Fas; enoyl-[acyl-carrier-protein] reductase [NADH], chloroplastic
5. a stearoyl-[acp] + H2O => acyl-carrier protein + stearate + H+
6. stearate + ATP + coenzyme A => diphosphate + AMP + stearoyl-CoA
